ModelSEED biochemistry: compounds

Flavonol 3-O-D-glycoside (cpd14487): formula C21H20O8, charge 0, mass 400.0; SMILES O=c1c(O[C@@H]2O[C@H](CO)C(O)[C@H](O)[C@H]2O)c(-c2ccccc2)oc2ccccc12; InChIKey XUDNWQSXPROHLK-XMHOSAIYSA-N; synonyms Flavonol 3-O-beta-D-glycoside; KEGG C15555; reaction: UDP-xylose + Flavonol 3-O-D-glycoside <=> UDP + H+ + Flavonol 3-O-D-xylosylglycoside (rxn06353)
N-Acetyl-alpha-D-glucosaminyl-(1->4)-beta-D-glucuronosylproteoglycan (cpd14492): formula C14H21NO12R, charge -1, mass 396.0; SMILES *O[C@@H]1O[C@H](C(=O)[O-])[C@@H](O[C@H]2O[C@H](CO)[C@@H](O)[C@H](O)[C@H]2NC(C)=O)[C@H](O)[C@H]1O; KEGG C15575; reaction: UDPglucuronate + N-Acetyl-alpha-D-glucosaminyl-(1->4)-beta-D-glucuronosylproteoglycan <=> UDP + H+ + beta-D-Glucuronosyl-(1->4)-N-acetyl-alpha-D-glucosaminyl-(1->4)- beta-D-glucuronosylproteoglycan (rxn07240)
beta-D-Glucuronosyl-(1->4)-N-acetyl-alpha-D-glucosaminyl-(1->4)- beta-D-glucuronosylproteoglycan (cpd14493): formula C20H28NO18R, charge -2, mass 571.0; SMILES *O[C@@H]1O[C@H](C(=O)[O-])[C@@H](O[C@H]2O[C@H](CO)[C@@H](O[C@@H]3O[C@H](C(=O)[O-])[C@@H](O)[C@H](O)[C@H]3O)[C@H](O)[C@H]2NC(C)=O)[C@H](O)[C@H]1O; synonyms beta-D-Glucuronosyl-(1->4)-N-acetyl-alpha-D-glucosaminyl-(1->4)-beta-D-glucuronosylproteoglycan; KEGG C15576; reaction: UDPglucuronate + N-Acetyl-alpha-D-glucosaminyl-(1->4)-beta-D-glucuronosylproteoglycan <=> UDP + H+ + beta-D-Glucuronosyl-(1->4)-N-acetyl-alpha-D-glucosaminyl-(1->4)- beta-D-glucuronosylproteoglycan (rxn07240)
N-Acetyl-beta-D-galactosaminyl-(1->4)-beta-D- glucuronosylproteoglycan (cpd14494): formula C14H21NO12R, charge -1, mass 396.0; SMILES *O[C@@H]1O[C@H](C(=O)[O-])[C@@H](O[C@@H]2O[C@H](CO)[C@H](O)[C@H](O)[C@H]2NC(C)=O)[C@H](O)[C@H]1O; synonyms N-Acetyl-beta-D-galactosaminyl-(1->4)-beta-D-glucuronosylproteoglycan; KEGG C15577; reaction: UDPglucuronate + N-Acetyl-beta-D-galactosaminyl-(1->4)-beta-D- glucuronosylproteoglycan <=> UDP + H+ + beta-D-Glucuronosyl-(1->3)-N-acetyl-beta-D-galactosaminyl-(1->4)- beta-D-glucuronosylproteoglycan (rxn07241)
beta-D-Glucuronosyl-(1->3)-N-acetyl-beta-D-galactosaminyl-(1->4)- beta-D-glucuronosylproteoglycan (cpd14495): formula C20H28NO18R, charge -2, mass 571.0; SMILES *O[C@@H]1O[C@H](C(=O)[O-])[C@@H](O[C@@H]2O[C@H](CO)[C@H](O)[C@H](O[C@@H]3O[C@H](C(=O)[O-])[C@@H](O)[C@H](O)[C@H]3O)[C@H]2NC(C)=O)[C@H](O)[C@H]1O; synonyms beta-D-Glucuronosyl-(1->3)-N-acetyl-beta-D-galactosaminyl-(1->4)-beta-D-glucuronosylproteoglycan; KEGG C15578; reaction: UDPglucuronate + N-Acetyl-beta-D-galactosaminyl-(1->4)-beta-D- glucuronosylproteoglycan <=> UDP + H+ + beta-D-Glucuronosyl-(1->3)-N-acetyl-beta-D-galactosaminyl-(1->4)- beta-D-glucuronosylproteoglycan (rxn07241)
myo-Inositol phosphate (cpd14496): KEGG C15585; reaction: H2O + myo-Inositol phosphate <=> Phosphate + L-Inositol (rxn07243)
Pyranose (cpd14498): KEGG C15592; reaction: A + Pyranose <=> AH2 + 2-Dehydropyranose (rxn07244)
2-Dehydropyranose (cpd14499): KEGG C15593; reaction: A + Pyranose <=> AH2 + 2-Dehydropyranose (rxn07244)
Pyranoside (cpd14500): KEGG C15594; reaction: A + Pyranoside <=> AH2 + 3-Dehydropyranoside (rxn07245)
3-Dehydropyranoside (cpd14501): KEGG C15595; reaction: A + Pyranoside <=> AH2 + 3-Dehydropyranoside (rxn07245)
Peptide-L-methionine (R)-S-oxide (cpd14507): formula C6H10N2O3R2S, charge 0, mass 192.0; SMILES *NC(=O)[C@H](CC[S@@](C)=O)NC(*)=O; KEGG C15653; reaction: H2O + trdox + Peptide-L-methionine <=> trdrd + Peptide-L-methionine (R)-S-oxide (rxn07438)
alpha-N-Acetyl-D-glucosaminyl-(1->4)-beta-D-glucuronosyl-(1->3)- beta-D-galactosyl-(1->3)-beta-D-galactosyl-(1->4)-beta-D- xylosylproteoglycan (cpd14508): formula C35H54N3O28R2, charge -1, mass 966.0; SMILES *NC(=O)[C@H](CO[C@@H]1OC[C@@H](O[C@@H]2O[C@H](CO)[C@H](O)[C@H](O[C@@H]3O[C@H](CO)[C@H](O)[C@H](O[C@@H]4O[C@H](C(=O)[O-])[C@@H](O[C@H]5O[C@H](CO)[C@@H](O)[C@H](O)[C@H]5NC(C)=O)[C@H](O)[C@H]4O)[C@H]3O)[C@H]2O)[C@H](O)[C@H]1O)NC(*)=O; synonyms alpha-N-Acetyl-D-glucosaminyl-(1->4)-beta-D-glucuronosyl-(1->3)-beta-D-galactosyl-(1->3)-beta-D-galactosyl-(1->4)-beta-D-xylosylproteoglycan; alpha-N-acetyl-D-glucosaminyl-(1->4)-beta-D-glucuronosyl-(1->3)-beta-D-galactosyl-(1->3)-beta-D-galactosyl-(1->4)-beta-D-xylosylproteoglycan; KEGG C15656; reaction: UDP-N-acetylglucosamine + beta-D-Glucuronyl-1,3-D-galactosylproteoglycan <=> UDP + H+ + alpha-N-Acetyl-D-glucosaminyl-(1->4)-beta-D-glucuronosyl-(1->3)- beta-D-galactosyl-(1->3)-beta-D-galactosyl-(1->4)-beta-D- xylosylproteoglycan (rxn07268)
Teicoplanin A3 (cpd14509): formula C66H56Cl2N8O23R, charge -1, mass 1400.0; SMILES *Oc1cc(O)cc2c1-c1cc(ccc1O)[C@H]1NC(=O)[C@@H]3NC(=O)[C@H]4NC(=O)[C@@H](Cc5ccc(c(Cl)c5)Oc5cc3cc(c5O)Oc3ccc(cc3Cl)[C@@H](O[C@@H]3O[C@H](CO)[C@@H](O)[C@H](O)[C@H]3NC(C)=O)[C@H](NC1=O)C(=O)N[C@@H]2C(=O)[O-])NC(=O)[C@H](N)c1ccc(O)c(c1)Oc1cc(O)cc4c1; synonyms Teichomycin A3; KEGG C15669
Bleomycin (cpd14510): formula C50H72N16O21RS2, charge 1, mass 1296.0; SMILES *C(=O)c1csc(-c2csc(CCNC(=O)[C@@H](NC(=O)[C@@H](C)[C@H](O)[C@@H](C)NC(=O)[C@@H](NC(=O)c3nc([C@H](CC(N)=O)NC[C@H]([NH3+])C(N)=O)nc(N)c3C)[C@@H](O[C@@H]3O[C@@H](CO)[C@@H](O)[C@H](O)[C@@H]3O[C@H]3O[C@H](CO)[C@@H](O)[C@H](OC(N)=O)[C@@H]3O)c3c[nH]cn3)[C@@H](C)O)n2)n1; KEGG C15773, G09442
Bleomycin A (cpd14511): formula C53H79N17O21RS2, charge 1, mass 1353.0; SMILES *CCCNC(=O)c1csc(-c2csc(CCNC(=O)[C@@H](NC(=O)[C@@H](C)[C@H](O)[C@@H](C)NC(=O)[C@@H](NC(=O)c3nc([C@H](CC(N)=O)NC[C@H]([NH3+])C(N)=O)nc(N)c3C)[C@@H](O[C@@H]3O[C@@H](CO)[C@@H](O)[C@H](O)[C@@H]3O[C@H]3O[C@H](CO)[C@@H](O)[C@H](OC(N)=O)[C@@H]3O)c3c[nH]cn3)[C@@H](C)O)n2)n1; KEGG C15774
Bleomycin B (cpd14512): formula C50H73N17O21RS2, charge 1, mass 1311.0; SMILES *NC(=O)c1csc(-c2csc(CCNC(=O)[C@@H](NC(=O)[C@@H](C)[C@H](O)[C@@H](C)NC(=O)[C@@H](NC(=O)c3nc([C@H](CC(N)=O)NC[C@H]([NH3+])C(N)=O)nc(N)c3C)[C@@H](O[C@@H]3O[C@@H](CO)[C@@H](O)[C@H](O)[C@@H]3O[C@H]3O[C@H](CO)[C@@H](O)[C@H](OC(N)=O)[C@@H]3O)c3c[nH]cn3)[C@@H](C)O)n2)n1; KEGG C15775
p-Hydroxyphenyl lignin (cpd14540): KEGG C15804; reaction: p-Coumaryl alcohol <=> p-Hydroxyphenyl lignin (rxn06552)
Guaiacyl lignin (cpd14541): KEGG C15805; reaction: Coniferol <=> Guaiacyl lignin (rxn06186)
Syringyl lignin (cpd14542): KEGG C15806; reaction: Sinapyl alcohol <=> Syringyl lignin (rxn06530)
5-Hydroxy-guaiacyl lignin (cpd14543): KEGG C15807; reaction: 5-Hydroxyconiferyl alcohol <=> 5-Hydroxy-guaiacyl lignin (rxn07276)
C15817 (cpd14553): formula C40H44FeN6O8S2, charge -2, mass 856.0; SMILES CC1=C(CCC(=O)[O-])C2=Cc3c(CCC(=O)[O-])c(C)c4[n]3[Fe][n]3c(c(C)c(C(C)SC[C@H]([NH3+])C(=O)[O-])c3=CC3=NC(=C4)C(C(C)SC[C@H]([NH3+])C(=O)[O-])=C3C)=CC1=N2; InChIKey HKXMBEMXHPNHCZ-KARXENAMSA-L; KEGG C15817; reaction: Heme + 2 L-Cysteine <=> C15817 (rxn10001)
Soraphen O (cpd14554): formula C18H28O4, charge 0, mass 0.0; SMILES CCC(=O)C[C@H](O)[C@H](CCCC[C@@H](O)c1ccccc1)OC; InChIKey OJOVKWRNDCVECM-SQNIBIBYSA-N; KEGG C15818
FK463 (cpd14555): formula C56H70N9NaO23S, charge 0, mass 23.0; SMILES CCCCCOc1ccc(-c2cc(-c3ccc(C(=O)N[C@H]4C[C@@H](O)[C@@H](O)NC(=O)[C@@H]5[C@@H](O)[C@@H](C)CN5C(=O)[C@H]([C@H](O)CC(N)=O)NC(=O)[C@H]([C@H](O)[C@@H](O)c5ccc(O)c(OS(=O)(=O)[O-])c5)NC(=O)[C@@H]5C[C@@H](O)CN5C(=O)[C@H]([C@@H](C)O)NC4=O)cc3)no2)cc1.[Na+]; InChIKey KOOAFHGJVIVFMZ-WZPXRXMFSA-M; synonyms Micafungin sodium; KEGG C15819
Rimocidine (cpd14557): formula C39H61NO14, charge 0, mass 0.0; SMILES CCC[C@@H]1C/C=C/C=C/C=C/C=C/[C@H](O[C@@H]2O[C@H](C)[C@@H](O)[C@H]([NH3+])[C@@H]2O)C[C@@H]2O[C@](O)(C[C@@H](O)CCCC(=O)C[C@@H](O)[C@H](CC)C(=O)O1)C[C@H](O)[C@H]2C(=O)[O-]; InChIKey AWGBZRVEGDNLDZ-JCUCCFEFSA-N; KEGG C15821
CE-108 (cpd14558): formula C37H57NO14, charge 0, mass 0.0; SMILES CC[C@@H]1C(=O)O[C@H](C)C/C=C/C=C/C=C/C=C/[C@H](O[C@@H]2O[C@H](C)[C@@H](O)[C@H]([NH3+])[C@@H]2O)C[C@@H]2O[C@](O)(C[C@@H](O)CCCC(=O)C[C@H]1O)C[C@H](O)[C@H]2C(=O)[O-]; InChIKey WENZSKRHIWIHNO-GWEXXVLASA-N; KEGG C15822
Progeldanamycin (cpd14559): formula C27H41NO6, charge 0, mass 0.0; SMILES CO[C@H]1C[C@H](C)Cc2cc(O)cc(c2)NC(=O)/C(C)=C/CC[C@H](OC)[C@@H](O)/C(C)=C/C(C)[C@H]1O; InChIKey JUHXUUXMSBXUJZ-ISVCGJASSA-N; KEGG C15823
Cephabacin (cpd14560): formula C32H52N11O13S, charge 1, mass 0.0; SMILES C[C@H]([NH3+])C(=O)N[C@@H](C)C(=O)N[C@@H](C)C(=O)N[C@@H](CCCNC(N)=[NH2+])[C@H](O)CC(=O)OCC1=C(C(=O)[O-])N2C(=O)[C@@](NC=O)(NC(=O)CCC[C@@H]([NH3+])C(=O)[O-])[C@H]2SC1; InChIKey BGRDGTOTEZBYJX-LNMVFDGZSA-O; synonyms Cephabacin F3; KEGG C15824
BT1583 (cpd14561): KEGG C15825
Jamaicamide (cpd14562): KEGG C15826
Obscurin (cpd14563): KEGG C15827
Syringopeptin (cpd14564): KEGG C15828
Glycopeptidelipid (cpd14565): KEGG C15829
A54145 (cpd14567): KEGG C15831
A28086B (cpd14568): formula C43H69O11, charge -1, mass 0.0; SMILES CC[C@@H](C(=O)[O-])[C@@H]1O[C@@H]([C@@H](C)[C@H](O)[C@H](C)C(=O)[C@H](CC)[C@H]2O[C@]3(C=CC(=O)[C@]4(CC[C@@](C)([C@H]5CC[C@](O)(CC)[C@H](C)O5)O4)O3)[C@H](C)C[C@@H]2C)[C@@H](C)C[C@@H]1C; InChIKey FBLJTCGAXDPRJH-BEXJWCDGSA-M; synonyms Narasin B; KEGG C15834
Axenomycin (cpd14569): KEGG C15835
TMC-151 (cpd14570): KEGG C15838
Antibiotic K41 (cpd14571): KEGG C15839
Neocarzilin (cpd14572): KEGG C15840
Luzopeptin (cpd14573): KEGG C15841
Lipomycin (cpd14574): formula C32H43NO9, charge -2, mass 0.0; SMILES CC(/C=C/C=C/C=C/C=C/C(=O)C1=C([O-])C(CCC(=O)[O-])N(C)C1=O)=C\C(C)C(O[C@H]1C[C@H](O)[C@H](O)[C@@H](C)O1)C(C)C; InChIKey ALLWPCYJUTZQBK-JGYQNBBASA-L; synonyms alpha-Lipomycin; KEGG C15842
Elaiophylin (cpd14575): formula C54H88O18, charge 0, mass 0.0; SMILES CC[C@@H]1[C@@H](C)O[C@@](O)([C@@H](C)[C@H](O)[C@H](C)[C@H]2OC(=O)/C=C/C=C/[C@H](C)[C@@H]([C@@H](C)[C@@H](O)[C@H](C)[C@@]3(O)C[C@@H](O[C@H]4C[C@H](O)[C@H](O)[C@H](C)O4)[C@H](CC)[C@@H](C)O3)OC(=O)/C=C/C=C/[C@@H]2C)C[C@H]1OC1C[C@H](O)[C@H](O)[C@H](C)O1; InChIKey OSERMIPXNLXAPD-FDPFXLBOSA-N; KEGG C15844
Arenomycin B (cpd14576): KEGG C15845
Isomigrastatin (cpd14577): formula C27H39NO7, charge 0, mass 0.0; SMILES CO[C@H]1/C=C/CC/C=C/C(=O)O[C@@H](/C(C)=C/[C@H](C)C(=O)CCCC2CC(=O)NC(=O)C2)[C@@H](C)[C@@H]1O; InChIKey TYTDEHCAAKKYOG-FEJRZXFSSA-N; KEGG C15846
X-206 (cpd14578): formula C47H81O14, charge -1, mass 0.0; SMILES CC[C@@H]1O[C@@H]([C@]2(C)C[C@@H](C)[C@](O)([C@]3(C)CC[C@@H]([C@@H](O)[C@]4(O)O[C@H](C[C@@]5(O)O[C@@H]([C@@H](C)[C@H](O)C[C@H]6CC[C@H](C)[C@@H]([C@@H](C)C(=O)[O-])O6)CC[C@@H]5C)[C@@H](C)C[C@H]4C)O3)O2)CC[C@@]1(C)O; InChIKey XSBSGLXIQBCTKN-SARHNJKISA-M; KEGG C15847
Angiotensin III (cpd14579): formula C46H67N12O9, charge 1, mass 0.0; SMILES CC[C@H](C)[C@H](NC(=O)[C@H](Cc1ccc(O)cc1)NC(=O)[C@@H](NC(=O)[C@@H]([NH3+])CCCNC(N)=[NH2+])C(C)C)C(=O)N[C@@H](Cc1cnc[nH]1)C(=O)N1CCC[C@H]1C(=O)N[C@@H](Cc1ccccc1)C(=O)[O-]; InChIKey QMMRCKSBBNJCMR-KMZPNFOHSA-O; synonyms Arg-Val-Tyr-Ile-His-Pro-Phe; angiotensin-3; KEGG C15848; MetaCyc CPD-23973; reaction: H2O + Angiotonin <=> L-Aspartate + Angiotensin III (rxn58560)
Angiotensin IV (cpd14580): formula C40H54N8O8, charge 0, mass 0.0; SMILES CC[C@H](C)[C@H](NC(=O)[C@H](Cc1ccc(O)cc1)NC(=O)[C@@H]([NH3+])C(C)C)C(=O)N[C@@H](Cc1cnc[nH]1)C(=O)N1CCC[C@H]1C(=O)N[C@@H](Cc1ccccc1)C(=O)[O-]; InChIKey QSBGWDDCOJYQGY-KOQODJNWSA-N; synonyms Angiotensin II, 1-des-asn-2-arg; Val-Tyr-Ile-His-Pro-Phe; angiotensin-4; KEGG C15849; MetaCyc CPD-23974
Angiotensin (1-5) (cpd14583): formula C30H48N8O9, charge 0, mass 0.0; SMILES CC[C@H](C)[C@H](NC(=O)[C@H](Cc1ccc(O)cc1)NC(=O)[C@@H](NC(=O)[C@H](CCCNC(N)=[NH2+])NC(=O)[C@@H]([NH3+])CC(=O)[O-])C(C)C)C(=O)[O-]; InChIKey UVPBVMCAVNABKX-GXYVSGTKSA-N; synonyms Asp-Arg-Val-Tyr-Ile; angiotensin-(1-5); angiotensin-1-5; KEGG C15852; MetaCyc CPD-23975; ChEBI 147375; reaction: H2O + Angiotensin (1-7) <=> Angiotensin (1-5) + L-histidyl-L-proline (rxn55486)